diniconazole
Danio rerio, Comparative Toxicogenomics Database, MeSH C049346

Interactions in context:
- diniconazole inhibits the reaction [[6-fluorotestosterone co-treated with Norgestrel] binds to and results in increased activity of AR protein] (PMID 33049310)
- diniconazole binds to and results in increased activity of ESR2B protein (PMID 33049310)
- diniconazole binds to and results in increased activity of PPARG protein (PMID 33049310)
- diniconazole binds to and results in increased activity of THRB protein (PMID 33049310)
